iAM_Pc455: genome-scale metabolic model of Plasmodium cynomolgi strain B
A model in the BiGG Models knowledgebase.

The model has 1074 reactions, 907 metabolites and 455 genes. Metabolites by compartment: cytosol 529, chloroplast 109, extracellular space 107, mitochondria 82, golgi apparatus 45, endoplasmic reticulum 26, lysosome 9.
The model file names no subsystems; reactions are grouped by the subsystem or pathway that their identifiers have in BiGG, VMH, KEGG or MetaCyc, so a group may be only a fragment of its pathway.

Subsystems (reactions, genes):
- Reactions with no subsystem: 301, 160
- Transport: 117, 34
- Transport, extracellular: 97, 22
- Extracellular exchange: 92, 0
- Cofactor and Prosthetic Group Biosynthesis: 55, 41
- Nucleotide Salvage Pathway: 54, 33
- Fatty acid biosynthesis: 31, 8
- Transport, Mitochondrial: 23, 9
- Glycolysis / Gluconeogenesis: 18, 23
- Transport, chloroplast: 17, 2
- Purine and Pyrimidine Biosynthesis: 14, 14
- Arginine and proline metabolism: 14, 7
- Glycerophospholipid metabolism: 10, 7
- Tyrosine, Tryptophan, and Phenylalanine Metabolism: 10, 4
- Alternate Carbon Metabolism: 10, 8
- Oxidative Phosphorylation: 9, 28
- Citric Acid Cycle: 9, 15
- Folate Metabolism: 9, 7
- Pentose phosphate pathway: 9, 6
- Intracellular demand: 9, 0
- Porphyrin and chlorophyll metabolism: 8, 5
- Fatty acid activation: 7, 6
- Valine, leucine, and isoleucine metabolism: 7, 6
- Biosynthesis of steroids: 6, 5
- Glutamate metabolism: 6, 7
- Inositol phosphate metabolism: 6, 8
- Transport, mitochondria: 5, 2
- Cell Envelope Biosynthesis: 4, 4
- Methylglyoxal Metabolism: 4, 4
- Cysteine Metabolism: 4, 4
- Nucleotides: 4, 6
- Intracellular source/sink: 4, 0
- Anaplerotic Reactions: 4, 6
- Transport, Lysosomal: 3, 12
- Transport, Golgi Apparatus: 3, 0
- Heme Biosynthesis: 3, 1
- Fructose and mannose metabolism: 3, 3
- Glycine and Serine Metabolism: 3, 7
- Methionine Metabolism: 3, 3
- Selenoamino acid metabolism: 3, 1
- NAD Metabolism: 3, 2
- Vitamin B6 metabolism: 3, 2
- Fatty Acid Metabolism: 3, 9
- Alanine and Aspartate Metabolism: 2, 2
- Terpenoid backbone biosynthesis: 2, 1
- Glycine, serine and threonine metabolism: 2, 3
- Sphingolipid metabolism: 2, 2
- ROS Detoxification: 2, 2
- Urea cycle/amino group metabolism: 2, 2
- Thiamine metabolism: 2, 2
- Biomass and maintenance functions: 2, 1
- Lysine metabolism: 2, 0
- Fatty acid elongation: 2, 2
- Membrane Lipid Metabolism: 2, 3
- Aminosugars metabolism: 2, 1
- TCA cycle: 2, 1
- Pyruvate metabolism: 2, 1
- Transport, Golgi: 2, 0
- Histidine metabolism: 2, 3
- Valine, leucine and isoleucine degradation: 2, 2
- Glutathione metabolism: 2, 5
- Aminosugar metabolism: 2, 2
- Tetrahydrobiopterin: 2, 1
- Cholesterol metabolism: 1, 1
- N-Glycan biosynthesis: 1, 1
- Glutamate metabolism;Nitrogen metabolism;Arginine and proline metabolism: 1, 2
- Transport, Endoplasmic Reticular: 1, 0
- Threonine and Lysine Metabolism: 1, 2
- Biosynthesis of steroids: Terpenoid backbone synthesis: 1, 1
- PHB byosynthesis: 1, 1
- TCA cycle;Oxidative phosphorylation: 1, 3
- Cofactor and Prosthetic Group Metabolism: 1, 4
- Transport of unknown mechanism: 1, 0
- Glycolysis / Gluconeogenesis;Carbon fixation: 1, 2
- Tryptophan metabolism: 1, 1
- Transport, fatty acids: 1, 0
- Amino acid metabolism: Lysine degradation: 1, 1
- Riboflavin metabolism: 1, 2
- Transport, cytosol: 1, 0
- Amino acid metabolism: Cysteine and Methionine metabolism: 1, 2
- Fatty Acid Degradation: 1, 6
- Butanoate metabolism: 1, 0
- Ubiquinone and other terpenoid-quinone biosynthesis: 1, 1
- Teichoic acid biosynthesis: 1, 1
- Glycolysis/Gluconeogenesis/Entner-Doudoroff pathway: 1, 1
- Fatty acid synthesis: 1, 6
- Biotin metabolism: 1, 2
- Propanoate metabolism: 1, 1
- Protein synthesis: 1, 0
- Murein Recycling: 1, 0

Biomass reaction Biomass: 0.0001 Pentaglutamyl folate (THF) [cytosol] + 0.209 L-Alanine [cytosol] + 0.194 L-Arginine [cytosol] + 0.287 L-Asparagine [cytosol] + 0.217 L-Aspartate [cytosol] + 32.369 ATP [cytosol] + 0.01 Cardiolipin(plasmodium) [mitochondria] + 0.0001 Coenzyme A [cytosol] + 0.071 CTP [cytosol] + 0.073 L-Cysteine [cytosol] + 0.015 DATP [cytosol] + 0.011 DCTP [cytosol] + 0.011 DGTP [cytosol] + 0.015 DTTP [cytosol] + 0.0001 Flavin adenine dinucleotide oxidized [cytosol] + 0.0001 GDP-L-fucose [cytosol] + 0.0001 GDP-D-mannose [cytosol] + 0.13 L-Glutamine [cytosol] + 0.306 L-Glutamate [cytosol] + 0.262 Glycine [cytosol] + 0.0001 Reduced glutathione [cytosol] + 0.085 GTP [cytosol] + 32.369 H2O [cytosol] + 0.108 L-Histidine [cytosol] + 0.222 L-Isoleucine [cytosol] + 0.326 L-Leucine [cytosol] + 0.0001 Lipoate (protein bound) [mitochondria] + 0.358 L-Lysine [cytosol] + 0.133 Mannosyl,phosphoethanolaminyl,trimannosyl-glucosaminyl-acylphosphatidyl inositol(plasmodium,C18:0,C18:1,C16:0) [endoplasmic reticulum] + 0.08 L-Methionine [cytosol] + 0.0001 Nicotinamide adenine dinucleotide [cytosol] + 0.0001 Nicotinamide adenine dinucleotide phosphate [cytosol] + 0.000572 Phosphatidyl inositol(plasmodium,C16:0,C16:0) [cytosol] + 0.000572 Phosphatidyl inositol(plasmodium,C16:0,C18:0) [cytosol] + 0.000572 Phosphatidyl inositol(plasmodium,C16:0,C18:1) [cytosol] + 0.000772 Phosphatidyl inositol(plasmodium,C18:0,C18:0) [cytosol] + 0.000772 Phosphatidyl inositol(plasmodium,C18:0,C18:1) [cytosol] + 0.001741 Phosphatidyl inositol(plasmodium,C18:1,C18:1) [cytosol] + 0.010863 Phosphatidyl choline(plasmodium,C16:0,C16:0) [cytosol] + 0.010863 Phosphatidyl choline(plasmodium,C16:0,C18:0) [cytosol] + 0.010863 Phosphatidyl choline(plasmodium,C16:0,C18:1) [cytosol] + 0.010863 Phosphatidyl choline(plasmodium,C16:0,C18:2) [cytosol] + 0.010863 Phosphatidyl choline(plasmodium,C16:0,C20:4) [cytosol] + 0.017954 Phosphatidyl choline(plasmodium,C18:1,C18:1) [cytosol] + 0.017954 Phosphatidyl choline(plasmodium,C18:1,C18:2) [cytosol] + 0.015775 Phosphatidyl choline(plasmodium,C18:2,C18:2) [cytosol] + 0.006724 Phosphatidyl ethanolamine(plasmodium,C16:0,C16:0) [cytosol] + 0.006724 Phosphatidyl ethanolamine(plasmodium,C16:0,C18:1) [cytosol] + 0.006724 Phosphatidyl ethanolamine(plasmodium,C16:0,C18:2) [cytosol] + 0.007206 Phosphatidyl ethanolamine(plasmodium,C18:1,C18:1) [cytosol] + 0.007206 Phosphatidyl ethanolamine(plasmodium,C18:1,C18:2) [cytosol] + 0.008869 Phosphatidyl ethanolamine(plasmodium,C18:2,C18:2) [cytosol] + 0.006549 Phosphatidyl ethanolamine(plasmodium,C20:4,C20:4) [cytosol] + 0.169 L-Phenylalanine [cytosol] + 0.0001 Protoheme [cytosol] + 0.143 L-Proline [cytosol] + 0.001543 Phosphatidyl serine(plasmodium,C18:0,C18:1) [cytosol] + 0.001543 Phosphatidyl serine(plasmodium,C18:0,C20:4) [cytosol] + 0.001231 Phosphatidyl serine(plasmodium,C18:1,C18:1) [cytosol] + 0.001231 Phosphatidyl serine(plasmodium,C18:1,C20:4) [cytosol] + 0.001451 Phosphatidyl serine(plasmodium,C20:4,C20:4) [cytosol] + 0.044 Putrescine [cytosol] + 0.0001 Pyridoxal 5'-phosphate [cytosol] + 0.0001 Ubiquinol-8 [mitochondria] + 0.32 L-Serine [cytosol] + 0.00463 N-(hexadecanoyl)-sphing-4-enine-1-phosphocholine [golgi apparatus] + 0.0032 N-(octadecanoyl)-sphing-4-enine-1-phosphocholine [golgi apparatus] + 0.003171 N-(tetracosanoyl)-sphing-4-enine-1-phosphocholine [golgi apparatus] + 0.027 Spermidine [cytosol] + 4e-05 1-hexadecanoyl-2,3-dioctadecanoyl-sn-glycerol [cytosol] + 1.4e-05 1,2-dioctadecanoyl-3-(9Z-octadecenoyl)-sn-glycerol [cytosol] + 1.4e-05 Triacylglycerol(18:0/18:1(9Z)/16:0) or 1-palmitoyl-2-stearoyl-3-oleoyl-glycerol [cytosol] + 3.2e-05 1-(9Z-octadecenoyl)-2,3-di-(9Z,12Z-octadecadienoyl)-sn-glycerol [cytosol] + 0.0001 Thiamine diphosphate [cytosol] + 0.171 L-Threonine [cytosol] + 0.025 L-Tryptophan [cytosol] + 0.159 L-Tyrosine [cytosol] + 0.072 UTP [cytosol] + 0.208 L-Valine [cytosol] => 32.369 ADP [cytosol] + 32.369 H+ [cytosol] + 32.369 Phosphate [cytosol]